# 2-Thio-N6-dimethylallyladenine in tRNA + S-Adenosyl-L-methionine <=> 2-Methylthio-N6-dimethylallyladenine in tRNA + S-Adenosyl-L-homocysteine
KEGG reaction R10647

[Equation]
2-Thio-N6-dimethylallyladenine in tRNA + S-Adenosyl-L-methionine <=> 2-Methylthio-N6-dimethylallyladenine in tRNA + S-Adenosyl-L-homocysteine

[Compounds]
S-Adenosyl-L-methionine (C00019, C15H22N6O5S)
S-Adenosyl-L-homocysteine (C00021, C14H20N6O5S)
2-Methylthio-N6-dimethylallyladenine in tRNA (C20753, C16H24N5O7PS(C5H8O6PR)n(C5H8O6PR)n)
2-Thio-N6-dimethylallyladenine in tRNA (C20755, C15H22N5O7PS(C5H8O6PR)n(C5H8O6PR)n)

[Substrate-product pairs]
S-Adenosyl-L-methionine / S-Adenosyl-L-homocysteine (RC00003)
2-Methylthio-N6-dimethylallyladenine in tRNA / 2-Thio-N6-dimethylallyladenine in tRNA (RC00980)

[Enzymes]
tRNA-2-methylthio-N6-dimethylallyladenosine synthase (EC 2.8.4.3)

[Orthologs]
tRNA-2-methylthio-N6-dimethylallyladenosine synthase (CDK5RAP1, miaB, K06168): human CDK5RAP1; Arabidopsis AT4G36390; E. coli miaB

[Cross-references]
RHEA: 37066 37082
